Curated chemical-gene interactions, Comparative Toxicogenomics Database
Organism: Carassius auratus

The compound affects the expression of mRNA:
- CYP19A1B, CYP1A (PMID 26825522)

The compound results in increased expression of mRNA:
- CYP19A1B, CYP1A (PMID 23434491)

The compound results in decreased expression of protein:
- CYP1A (PMID 26825522)

Interactions in context:
- the compound inhibits the reaction [Estradiol results in increased expression of CYP19A1B mRNA] (PMID 23434491, 26825522)
- the compound promotes the reaction [Estradiol results in increased expression of ESR1 mRNA] (PMID 23434491)
- the compound promotes the reaction [Estradiol results in increased expression of VTG1 mRNA] (PMID 23434491, 26825522)
- the compound promotes the reaction [Estradiol results in increased expression of VTG1 protein] (PMID 23434491, 26825522)

Effects on cell and tissue processes:
- the compound promotes the reaction [Estradiol results in increased response to estradiol], in Liver (PMID 26825522)
- the compound results in increased response to estradiol, in Liver (PMID 26825522)

Compound: Ketoconazole (MeSH D007654)
